Pathway figure: OA-induced growth inhibition of colon cancer via reprogramming fatty acid metabolism under hypoxia
Paper: Oroxylin A suppresses the development and growth of colorectal cancer through reprogram of HIF1α-modulated fatty acid metabolism. Ting Ni, et al. Cell Death Dis. 2017 Jun;8(6):e2865. PMC5520917, Figure 8
Automatic matches of the figure's words to Homo sapiens gene names (unchecked): FASN, HIF1A, CTNNB1, APC

Caption: Schematic diagram of OA-induced growth inhibition of colon cancer via reprogramming fatty acid metabolism under hypoxia. Under hypoxia, activated HIF1α promoted the transcription of fatty acid metabolism-related protein FABP, ADRP and FASN, and decreased the CPT1 expression, resulting in the enhanced fatty acid level and lipid accumulation. The high level of free fatty acid activated the canonical Wnt pathway and promoted the nuclear translocation of β-catenin, facilitating colon cancer growth. OA inhibited HIF1α-mediated reprogram of fatty acid metabolism and inactivated the Wnt pathway, leading to the suppression of cell growth and development of colon cancer
